EC 5.3.1.1: triose-phosphate isomerase (BRENDA) (part 3 of 10)
Reaction: D-glyceraldehyde 3-phosphate = glycerone phosphate

Protein in Plasmodium falciparum: studied in [Velanker 1997, Gokhale 1999]; TPI (Q07412) [Parthasarathy 2002, Singh 2001, Ravindra 2005, Gayathri 2009, Espinoza-Fonseca 2010, Banerjee 2009, Thakur 2009, Wierenga 2010, Samanta 2011a, Samanta 2011b, Banerjee 2011, Pareek 2016, Bandyopadhyay 2015]
Natural substrates and products in Plasmodium falciparum: D-Glyceraldehyde 3-phosphate -> Glycerone phosphate [Gayathri 2009]; D-Glyceraldehyde 3-phosphate <=> Glycerone phosphate [Espinoza-Fonseca 2010]
Substrates and products in Plasmodium falciparum: D-Glyceraldehyde 3-phosphate -> Glycerone phosphate [Velanker 1997, Singh 2001, Ravindra 2005, Samanta 2011a]; Plasmodium falciparum TIM is unique in possessing a Phe residue at position 96 in place of the conserved Ser that is found in TIMs from the majority of other organisms [Gayathri 2009]; importance of conserved residues in the vicinity of the active site that serve to position the functional K12 residue. A network of key interactions spans the interacting subunits [Banerjee 2009]; D-glyceraldehyde 3-phosphate <=> dihydroxyacetone phosphate [Wierenga 2010]; D-glyceraldehyde 3-phosphate -> dihydroxyacetone phosphate [Samanta 2011b, Banerjee 2011]; D-glyceraldehyde 3-phosphate -> dihydroxyacetone 3-phosphate [Pareek 2016, Bandyopadhyay 2015]
Inhibitors (-) in Plasmodium falciparum: KFGNGSYTGEVS (peptide that corresponds to loop 3 of the triosephosphate isomerase, residues 68-79. Efficient inhibitor with the activity falling to about 45% at 1000fold molar excess of the peptide in case of the wild-type enzyme. In the case of either of the mutants, Y74C and Y74G, even at 100fold molar excess of the peptide, only 30% activity can be obtained) [Singh 2001]; KYGNGSCTGEVS (peptide that is an analog of the peptide that corresponds to loop 3 of the protein, residues 68-79, with the replacement Y74C and F69Y. Inhibits the activity of the mutant enzymes Y74C and Y74G, with about 40% activity remaining in the presence of 1000fold molar excess of the peptide) [Singh 2001]; ANWKCNGTLE, the peptide that corresponds to loop 1 of triosephosphate isomerase, residues 9-18, shows only negligible inhibition of wild-type enzyme and mutant enzymes Y74G and Y74C, with a fall in the enzymatic activity by only about 20% at 1000fold molar excess of the peptide [Singh 2001]; 3-phosphoglycerate (binding at the active site with the dimer-interface site showing strong electrostatic anchoring of the phosphate group involving the Arg98 and Lys112 residues of TIM, comparisons of binding structures at the interface, overview) [Gayathri 2009]; bromohydroxyacetone phosphate (suicide inhibitor) [Wierenga 2010]; DL-glycidol phosphate (suicide inhibitor) [Wierenga 2010]
Ki in Plasmodium falciparum: 1.9 mM for 3-phosphoglycerate (pH 7.6, wild-type enzyme) [Gayathri 2009]; 5 mM for 3-phosphoglycerate (above, pH 7.6, mutants F96W, F96S, and F96H) [Gayathri 2009]
KM in Plasmodium falciparum: 0.33 mM for D-glyceraldehyde 3-phosphate (pH 7.6, mutant enzyme Y74C) [Singh 2001]; 0.34 mM for D-glyceraldehyde 3-phosphate (pH 7.6, mutant enzyme Y74G) [Singh 2001]; 0.35 mM for D-glyceraldehyde 3-phosphate (pH 7.6, wild-type enzyme) [Singh 2001]; 0.35 mM for D-glyceraldehyde 3-phosphate [Ravindra 2005]; 0.39 mM for D-glyceraldehyde 3-phosphate (pH 7.6, wild-type enzyme) [Gayathri 2009]; 1.2 mM for D-glyceraldehyde 3-phosphate (pH 7.6, mutant F96W) [Gayathri 2009]; 2.18 mM for D-glyceraldehyde 3-phosphate (pH 7.6, mutant F96S) [Gayathri 2009]; 2.62 mM for D-glyceraldehyde 3-phosphate (pH 7.6, mutant F96H) [Gayathri 2009]; 0.35 mM for D-glyceraldehyde 3-phosphate (wild type enzyme, in TEA buffer (pH 7.6, 100 mM), at 25°C) [Samanta 2011a]; 0.5 mM for D-glyceraldehyde 3-phosphate (mutant enzyme E165A, in TEA buffer (pH 7.6, 100 mM), at 25°C) [Samanta 2011a]; 1.2 mM for D-glyceraldehyde 3-phosphate (mutant enzyme E97Q, in TEA buffer (pH 7.6, 100 mM), at 25°C) [Samanta 2011a]; 0.35 mM for D-glyceraldehyde 3-phosphate (wild type enzyme, in 100 mM triethanolamine-HCl (pH 7.6), at 23°C) [Samanta 2011b]; 1 mM for D-glyceraldehyde 3-phosphate (mutant enzyme C126V, in 100 mM triethanolamine-HCl (pH 7.6), at 23°C) [Samanta 2011b]; 1.2 mM for D-glyceraldehyde 3-phosphate (mutant enzyme C126T, in 100 mM triethanolamine-HCl (pH 7.6), at 23°C) [Samanta 2011b]; 1.4 mM for D-glyceraldehyde 3-phosphate (mutant enzyme C126S, in 100 mM triethanolamine-HCl (pH 7.6), at 23°C) [Samanta 2011b]; 1.5 mM for D-glyceraldehyde 3-phosphate (mutant enzyme C126A, in 100 mM triethanolamine-HCl (pH 7.6), at 23°C) [Samanta 2011b]; 1.5 mM for D-glyceraldehyde 3-phosphate (mutant enzyme C126M, in 100 mM triethanolamine-HCl (pH 7.6), at 23°C) [Samanta 2011b]; 0.31 mM for D-glyceraldehyde 3-phosphate (mutant enzyme C13D, in 100 mM triethanolamine-HCl (pH 7.6), temperature not specified in the publication) [Banerjee 2011]; 0.35 mM for D-glyceraldehyde 3-phosphate (wild type enzyme, in 100 mM triethanolamine-HCl (pH 7.6), temperature not specified in the publication) [Banerjee 2011]; 0.42 mM for D-glyceraldehyde 3-phosphate (mutant enzyme C13E, in 100 mM triethanolamine-HCl (pH 7.6), temperature not specified in the publication) [Banerjee 2011]; 0.35 mM for D-glyceraldehyde 3-phosphate (wild-type, 25°C, pH not specified in the publication) [Pareek 2016]; 0.87 mM for D-glyceraldehyde 3-phosphate (mutant F96A, 25°C, pH not specified in the publication) [Pareek 2016]; 1.02 mM for D-glyceraldehyde 3-phosphate (mutant F96S/L167V, 25°C, pH not specified in the publication) [Pareek 2016]
KM in Plasmodium falciparum: 1.2 mM for D-glyceraldehyde 3-phosphate (mutant F96S/S73A, 25°C, pH not specified in the publication) [Pareek 2016]; 1.85 mM for D-glyceraldehyde 3-phosphate (mutant F96Y, 25°C, pH not specified in the publication) [Pareek 2016]; 2.2 mM for D-glyceraldehyde 3-phosphate (mutant F96S, 25°C, pH not specified in the publication) [Pareek 2016]; 0.62 mM for D-glyceraldehyde 3-phosphate (wild-type, pH 7.6, 23°C) [Bandyopadhyay 2015]; 0.8 mM for D-glyceraldehyde 3-phosphate (mutant T75S, pH 7.6, 23°C) [Bandyopadhyay 2015]; 0.86 mM for D-glyceraldehyde 3-phosphate (mutant T75N, pH 7.6, 23°C) [Bandyopadhyay 2015]; 0.91 mM for D-glyceraldehyde 3-phosphate (mutant T75V, pH 7.6, 23°C) [Bandyopadhyay 2015]; 1.15 mM for D-glyceraldehyde 3-phosphate (mutant T75C, pH 7.6, 23°C) [Bandyopadhyay 2015]
kcat in Plasmodium falciparum: 67 s-1 for D-glyceraldehyde 3-phosphate (pH 7.6, mutant enzyme Y74G) [Singh 2001]; 2417 s-1 for D-glyceraldehyde 3-phosphate (pH 7.6, mutant enzyme Y74C) [Singh 2001]; 2420 s-1 for D-glyceraldehyde 3-phosphate (pH 7.6, mutant enzyme Y74C) [Singh 2001]; 4467 s-1 for D-glyceraldehyde 3-phosphate (pH 7.6, wild-type enzyme) [Singh 2001]; 4470 s-1 for D-glyceraldehyde 3-phosphate (pH 7.6, wild-type enzyme) [Singh 2001]; 185 s-1 for D-glyceraldehyde 3-phosphate (pH 7.6, mutant F96H) [Gayathri 2009]; 620 s-1 for D-glyceraldehyde 3-phosphate (pH 7.6, mutant F96S) [Gayathri 2009]; 2466 s-1 for D-glyceraldehyde 3-phosphate (pH 7.6, mutant F96W) [Gayathri 2009]; 42330 s-1 for D-glyceraldehyde 3-phosphate (pH 7.6, wild-type enzyme) [Gayathri 2009]; 1 s-1 for D-glyceraldehyde 3-phosphate (mutant enzyme E97Q, in TEA buffer (pH 7.6, 100 mM), at 25°C) [Samanta 2011a]; 4.2 s-1 for D-glyceraldehyde 3-phosphate (mutant enzyme E165A, in TEA buffer (pH 7.6, 100 mM), at 25°C) [Samanta 2011a]; 4300 s-1 for D-glyceraldehyde 3-phosphate (wild type enzyme, in TEA buffer (pH 7.6, 100 mM), at 25°C) [Samanta 2011a]; 160 s-1 for D-glyceraldehyde 3-phosphate (mutant enzyme C126V, in 100 mM triethanolamine-HCl (pH 7.6), at 23°C) [Samanta 2011b]; 190 s-1 for D-glyceraldehyde 3-phosphate (mutant enzyme C126M, in 100 mM triethanolamine-HCl (pH 7.6), at 23°C) [Samanta 2011b]; 330 s-1 for D-glyceraldehyde 3-phosphate (mutant enzyme C126T, in 100 mM triethanolamine-HCl (pH 7.6), at 23°C) [Samanta 2011b]; 750 s-1 for D-glyceraldehyde 3-phosphate (mutant enzyme C126S, in 100 mM triethanolamine-HCl (pH 7.6), at 23°C) [Samanta 2011b]; 770 s-1 for D-glyceraldehyde 3-phosphate (mutant enzyme C126A, in 100 mM triethanolamine-HCl (pH 7.6), at 23°C) [Samanta 2011b]; 4300 s-1 for D-glyceraldehyde 3-phosphate (wild type enzyme, in 100 mM triethanolamine-HCl (pH 7.6), at 23°C) [Samanta 2011b]; 600 s-1 for D-glyceraldehyde 3-phosphate (mutant enzyme C13D, in 100 mM triethanolamine-HCl (pH 7.6), temperature not specified in the publication) [Banerjee 2011]; 1367 s-1 for D-glyceraldehyde 3-phosphate (mutant enzyme C13E, in 100 mM triethanolamine-HCl (pH 7.6), temperature not specified in the publication) [Banerjee 2011]; 4467 s-1 for D-glyceraldehyde 3-phosphate (wild type enzyme, in 100 mM triethanolamine-HCl (pH 7.6), temperature not specified in the publication) [Banerjee 2011]; 3.8 s-1 for D-glyceraldehyde 3-phosphate (mutant F96A, 25°C, pH not specified in the publication) [Pareek 2016]
kcat in Plasmodium falciparum: 4 s-1 for D-glyceraldehyde 3-phosphate (mutant F96S/L167V, 25°C, pH not specified in the publication) [Pareek 2016]; 4.3 s-1 for D-glyceraldehyde 3-phosphate (wild-type, 25°C, pH not specified in the publication) [Pareek 2016]; 4.6 s-1 for D-glyceraldehyde 3-phosphate (mutant F96S/S73A, 25°C, pH not specified in the publication) [Pareek 2016]; 5.5 s-1 for D-glyceraldehyde 3-phosphate (mutant F96Y, 25°C, pH not specified in the publication) [Pareek 2016]; 6.2 s-1 for D-glyceraldehyde 3-phosphate (mutant F96S, 25°C, pH not specified in the publication) [Pareek 2016]; 0.013 s-1 for D-glyceraldehyde 3-phosphate (mutant T75N, pH 7.6, 23°C) [Bandyopadhyay 2015]; 0.034 s-1 for D-glyceraldehyde 3-phosphate (mutant T75C, pH 7.6, 23°C) [Bandyopadhyay 2015]; 0.038 s-1 for D-glyceraldehyde 3-phosphate (mutant T75S, pH 7.6, 23°C) [Bandyopadhyay 2015]; 0.038 s-1 for D-glyceraldehyde 3-phosphate (mutant T75V, pH 7.6, 23°C) [Bandyopadhyay 2015]; 0.04 s-1 for D-glyceraldehyde 3-phosphate (wild-type, pH 7.6, 23°C) [Bandyopadhyay 2015]
kcat/KM in Plasmodium falciparum: 28.5 mM-1 s-1 for D-glyceraldehyde 3-phosphate (pH 7.6, mutant F96S) [Gayathri 2009]; 70.5 mM-1 s-1 for D-glyceraldehyde 3-phosphate (pH 7.6, mutant F96H) [Gayathri 2009]; 2050 mM-1 s-1 for D-glyceraldehyde 3-phosphate (pH 7.6, mutant F96W) [Gayathri 2009]; 10850 mM-1 s-1 for D-glyceraldehyde 3-phosphate (pH 7.6, wild-type enzyme) [Gayathri 2009]; 0.9 mM-1 s-1 for D-glyceraldehyde 3-phosphate (mutant enzyme E97Q, in TEA buffer (pH 7.6, 100 mM), at 25°C) [Samanta 2011a]; 84 mM-1 s-1 for D-glyceraldehyde 3-phosphate (mutant enzyme E165A, in TEA buffer (pH 7.6, 100 mM), at 25°C) [Samanta 2011a]; 12200 mM-1 s-1 for D-glyceraldehyde 3-phosphate (wild type enzyme, in TEA buffer (pH 7.6, 100 mM), at 25°C) [Samanta 2011a]; 120 mM-1 s-1 for D-glyceraldehyde 3-phosphate (mutant enzyme C126M, in 100 mM triethanolamine-HCl (pH 7.6), at 23°C) [Samanta 2011b]; 160 mM-1 s-1 for D-glyceraldehyde 3-phosphate (mutant enzyme C126V, in 100 mM triethanolamine-HCl (pH 7.6), at 23°C) [Samanta 2011b]; 280 mM-1 s-1 for D-glyceraldehyde 3-phosphate (mutant enzyme C126T, in 100 mM triethanolamine-HCl (pH 7.6), at 23°C) [Samanta 2011b]; 520 mM-1 s-1 for D-glyceraldehyde 3-phosphate (mutant enzyme C126A, in 100 mM triethanolamine-HCl (pH 7.6), at 23°C) [Samanta 2011b]; 540 mM-1 s-1 for D-glyceraldehyde 3-phosphate (mutant enzyme C126S, in 100 mM triethanolamine-HCl (pH 7.6), at 23°C) [Samanta 2011b]; 12000 mM-1 s-1 for D-glyceraldehyde 3-phosphate (wild type enzyme, in 100 mM triethanolamine-HCl (pH 7.6), at 23°C) [Samanta 2011b]; 1933 mM-1 s-1 for D-glyceraldehyde 3-phosphate (mutant enzyme C13D, in 100 mM triethanolamine-HCl (pH 7.6), temperature not specified in the publication) [Banerjee 2011]; 3250 mM-1 s-1 for D-glyceraldehyde 3-phosphate (mutant enzyme C13E, in 100 mM triethanolamine-HCl (pH 7.6), temperature not specified in the publication) [Banerjee 2011]; 12750 mM-1 s-1 for D-glyceraldehyde 3-phosphate (wild type enzyme, in 100 mM triethanolamine-HCl (pH 7.6), temperature not specified in the publication) [Banerjee 2011]; 28 mM-1 s-1 for D-glyceraldehyde 3-phosphate (mutant F96S, 25°C, pH not specified in the publication) [Pareek 2016]; 30 mM-1 s-1 for D-glyceraldehyde 3-phosphate (mutant F96Y, 25°C, pH not specified in the publication) [Pareek 2016]; 38 mM-1 s-1 for D-glyceraldehyde 3-phosphate (mutant F96S/S73A, 25°C, pH not specified in the publication) [Pareek 2016]; 390 mM-1 s-1 for D-glyceraldehyde 3-phosphate (mutant F96S/L167V, 25°C, pH not specified in the publication) [Pareek 2016]
kcat/KM in Plasmodium falciparum: 440 mM-1 s-1 for D-glyceraldehyde 3-phosphate (mutant F96A, 25°C, pH not specified in the publication) [Pareek 2016]; 12000 mM-1 s-1 for D-glyceraldehyde 3-phosphate (wild-type, 25°C, pH not specified in the publication) [Pareek 2016]; 151 mM-1 s-1 for D-glyceraldehyde 3-phosphate (mutant T75N, pH 7.6, 23°C) [Bandyopadhyay 2015]; 296 mM-1 s-1 for D-glyceraldehyde 3-phosphate (mutant T75C, pH 7.6, 23°C) [Bandyopadhyay 2015]; 418 mM-1 s-1 for D-glyceraldehyde 3-phosphate (mutant T75V, pH 7.6, 23°C) [Bandyopadhyay 2015]; 475 mM-1 s-1 for D-glyceraldehyde 3-phosphate (mutant T75S, pH 7.6, 23°C) [Bandyopadhyay 2015]; 645 mM-1 s-1 for D-glyceraldehyde 3-phosphate (wild-type, pH 7.6, 23°C) [Bandyopadhyay 2015]
Specific activity in Plasmodium falciparum: specific activity of wild-type and mutant enzymes Y74C and Y74G [Singh 2001]; 63.3 µmol/min/mg (mutant Q64E, pH 7.6, 23°C) [Bandyopadhyay 2015]; 134 µmol/min/mg (mutant Q64N, pH 7.6, 23°C) [Bandyopadhyay 2015]; 679 µmol/min/mg (wild-type, pH 7.6, 23°C) [Bandyopadhyay 2015]
Localisation in Plasmodium falciparum: cytosol [Wierenga 2010]
Variants in Plasmodium falciparum: Y74C (urea unfolding profiles of Y74Cox in urea solution obtained by fluorescence and circular dichroism approximate a two-state transition and do not show the presence of stable intermediates over a wide range of denaturant concentrations. In wild-type enzyme the unfolding results in gradual change in spectroscopic properties. The unfolding transition midpoit is 3.5 M for Y74Cox and 5.5 M for the wild-type enzyme) [Gokhale 1999]; Y74C (inhibitory effect of KFGNGSYTGEVS and KYGNGSCTGEVS is more pronounced compared to the wild-type enzym. Mutant enzyme has reduced stability due to an interface cavity) [Singh 2001]; F96H (site-directed mutagenesis, the mutant exhibits highly reduced catalytic efficiency and decreased substrate-binding affinity, as well as reduced sensitivity to inhibitor 3-phosphoglycerate, compared to the wild-type enzyme) [Gayathri 2009]; F96S (site-directed mutagenesis, the mutant exhibits highly reduced catalytic efficiency and decreased substrate-binding affinity, as well as reduced sensitivity to inhibitor 3-phosphoglycerate, compared to the wild-type enzyme) [Gayathri 2009]; F96W (site-directed mutagenesis, the mutant exhibits reduced catalytic efficiency and decreased substrate-binding affinity, as well as reduced sensitivity to inhibitor 3-phosphoglycerate, compared to the wild-type enzyme. The wild-type enzyme shows a loop-open state for 3-phosphoglycerate binding at the active site, while the mutant F96W shows both open and closed states) [Gayathri 2009]; decrease in ligand affinity in F96 mutants can be a consequence of differences in the water network connecting residue 96 to Ser73 in the vicinity of the active site [Gayathri 2009]; Y74G (site-directed mutagenesis, the mutation Tyr74Gly significantly reduces the stability of the dimer, mutation-induced alteration in the backbone conformation of Lys12, structure comparison to the wild-type enzyme) [Espinoza-Fonseca 2010]; W11F/W168F/Y74W (site-directed mutagenesis, template is the available crystal structure of the enzyme from Giardia lamblia, which contains a Trp residue at position 47. The mutant dissociates at low protein concentrations, and exhibits considerably reduced stability in the presence of denaturants, urea and guanidinium chloride, and it shows approximately 20fold reduction in kcat at low protein concetrations compared to the wild-type enzyme, but the mutant mutant shows an enhancement of activity of 21.9fold at higher concentration range) [Banerjee 2009]
Variants in Plasmodium falciparum: E165A (the mutant shows an approximately 9000fold drop in activity) [Samanta 2011a]; E97D (the mutant shows a 100fold reduction in kca) [Samanta 2011a]; E97Q (the mutant shows a 4000fold reduction in kca) [Samanta 2011a]; C126A (the mutant shows an approximately 5.8fold drop in kcat compared to the wild type enzyme) [Samanta 2011b]; C126M (the mutant shows an approximately 10fold drop in catalytic activity compared to the wild type enzyme) [Samanta 2011b]; C126S (the mutant shows an approximately 5.8fold drop in kcat compared to the wild type enzyme) [Samanta 2011b]; C126T (the mutant shows an approximately 10fold drop in catalytic activity compared to the wild type enzyme) [Samanta 2011b]; C126V (the mutant shows an approximately 10fold drop in catalytic activity compared to the wild type enzyme) [Samanta 2011b]; C13D (the mutant displays significant reduction in catalytic activity when compared with wild type enzyme (about 7.4fold decrease in kcat). The C13D mutant dissociates at concentrations above 1.25 mM) [Banerjee 2011]; C13E (the mutant displays significant reduction in catalytic activity when compared with wild type enzyme (about 3.3fold decrease in kcat). The C13E mutant retains dimeric at concentrations above 1.25 mM) [Banerjee 2011]; F96A (considerable loss in acitivity) [Pareek 2016]; F96S (300fold drop in kcat/Km) [Pareek 2016]; F96S/L167V (considerable loss in acitivity) [Pareek 2016]; F96S/S73A (considerable loss in acitivity) [Pareek 2016]; F96Y (considerable loss in acitivity) [Pareek 2016]; Q64E (mutation weakens the dimeric structure) [Bandyopadhyay 2015]; Q64N (mutation weakens the dimeric structure) [Bandyopadhyay 2015]; T75C (activity similar to wild-type, dimer integrity is unimpaired. Decrease in stability between 35°C and 45°C) [Bandyopadhyay 2015]; T75N (4fold drop in activity compared to wild-type. Decrease in stability between 35°C and 45°C) [Bandyopadhyay 2015]; T75S (activity similar to wild-type, dimer integrity is unimpaired. Decrease in stability between 35°C and 45°C) [Bandyopadhyay 2015]; T75V (activity similar to wild-type, dimer integrity is unimpaired. Decrease in stability between 35°C and 45°C) [Bandyopadhyay 2015]
Subunits in Plasmodium falciparum: x * 27000, SDS-PAGE [Gokhale 1999]; x * 27832, electrospray mass spectrometry [Gokhale 1999]; dimer (TIM is functional only as a homodimer, the interface Cys13 plays a major role in the stability of the dimer, Cys13 forms favorable interactions with loop 3 and Lys12. Structurally conserved Tyr74 may be essential for the stability, it is necessary to preserve the collective motions in the dimer that contribute to the catalytic efficiency of the TIM dimer. Tyr74 is a ready-made recognition motif for TIM homodimerization) [Espinoza-Fonseca 2010]; simulation of the dynamics of monomeric TIM subunit A, molecular dynamics simulations, disulfide cross-linking at the interface is required for stability, the absence of a disulfide bond between Cys13 and Cys74 produces a dramatic shift in the conformation of Lys12, overview [Espinoza-Fonseca 2010]; dimer (2 * 27000, gel filtration and SDS-PAGE, the active site of triosephosphate isomerase lies very close to the subunit interface, a network of key interactions spans the interacting subunits) [Banerjee 2009]; dimer 2 * 55663, electrospray mass spectrometry [Thakur 2009]; monomer 1 * 27 831, electrospray mass spectrometry [Thakur 2009]; More secondary and tertiary structure analysis of the enzyme in monomeric and dimeric states by mass spectrometry, circular dichromism, and fluorescence spectroscopy, and by crystal structure analysis, at pH 1.8-6.8 and 20-80°C, detailed overview. Detection of four forms of the dimeric, glycolytic enzyme TIM, which are assigned to the dimer, a folded monomer, a partially unfolded state and a largely unfolded monomeric species. Water molecules tightly bound to all the four forms [Thakur 2009]; dimer (X-ray crystallography, only the TIM dimer is fully active) [Wierenga 2010]; dimer (x-ray crystallography) [Samanta 2011a]; dimer [Banerjee 2011]
Molecular weight in Plasmodium falciparum: 27000 Da (x * 27000, SDS-PAGE) [Gokhale 1999]; 27832 Da (x * 27832, electrospray mass spectrometry) [Gokhale 1999]; 27000 Da (2 * 27000, gel filtration and SDS-PAGE, the active site of triosephosphate isomerase lies very close to the subunit interface, a network of key interactions spans the interacting subunits) [Banerjee 2009]; 54000 Da (gel filtration) [Banerjee 2009]; 55663 2 * 55663, electrospray mass spectrometry [Thakur 2009]
pH optimum in Plasmodium falciparum: 7.6 (assay at) [Gayathri 2009]; 8 (optimum is near pH 8.0) [Wierenga 2010]
Temperature range in Plasmodium falciparum: 25-50 °C (for the wild type enzyme, there is an increase in activity over the temperature range 25-40°C, with a leveling off between 40°C and 50°C) [Samanta 2011b]
Thermal stability in Plasmodium falciparum: 60 °C (the melting temperature of the wild type enzyme is at 60°C) [Banerjee 2011]
Organic solvents in Plasmodium falciparum: guanidine-HCl (2.4 M, the unfolding transition is complete) [Gokhale 1999]; urea (the unfolding transition midpoit is 3.5 M for Y74Cox and 5.5 M for the wild-type enzyme. The dimeric wild-type enzyme retains considerable secondary, tertiary, and quarternary structure even in 8 M urea. Urea unfolding profiles of Y74Cox in urea solution obtained by fluorescence and circular dichroism approximate a two-state transition and do not show the presence of stable intermediates over a wide range of denaturant concentrations. In wild-type enzyme the unfolding results in gradual change in spectroscopic properties) [Gokhale 1999]
Crystal structure in Plasmodium falciparum: enzyme in complex with 3-phosphoglycerate or glycerol 3-phosphate, hanging drop vapor diffusion method [Parthasarathy 2002]; crystal structure of PfTIMat 2.2 A resolution or 2.8 A resolution, crystal structure of the enzyme in complex with phosphoglycolate at 1.9 A resolution, crystal structure of the enzyme in complex with glycerol phosphate at 2.4 A resolution, crystal structure of the enzyme in complex with 2-phosphoglycerate at 1.1 A resolution or 2.4 A resolution [Ravindra 2005]; wild-type and mutant enzymes in complex with inhibitor 3-phosphoglycerate, 0.003 ml of 10 mg/ml protein in 100 mM triethanolamine-HCl, pH 7.6, are mixed with an equal volume of reservoir solution, the crystallization cocktail contains 0.1 M sodium acetate pH 4.0-5.5 and PEG 1450 varying from 8% to 24% in the reservoir, X-ray diffraction structure determination and analysis at 1.4-2.25 A resolutions [Gayathri 2009]; crystal structure analysis, overview [Espinoza-Fonseca 2010]; crystal structure analysis [Thakur 2009]; E97Q and E97D mutant enzymes, hanging drop vapor diffusion method [Samanta 2011a]; mutant enzyme C126S in complex with PGA, hanging drop vapor diffusion method, using 20% (w/v) poly(ethylene glycol), 1 M HEPES buffer (pH 7.5), and 10 mM lithium sulfate, at 23°C. Unliganded mutant enzymes C126S and C126A, hanging drop vapor diffusion method, using 24% (w/v) poly(ethylene glycol), 1 M HEPES buffer (pH 7.0), and 10 mM lithium sulfate [Samanta 2011b]; structures of wild-type and mutants at residues T75 and Q64 [Bandyopadhyay 2015]
Cloning in Plasmodium falciparum: expression in Escherichia coli [Velanker 1997]; expression of wild-type and mutant enzymes in TIM-deficient Escherichia coli strain AA200 [Gayathri 2009]; mutant enzymes E97Q and E97D are expressed in Escherichia coli AA200 cells [Samanta 2011a]; expressed in Escherichia coli AA200 cells [Samanta 2011b]; expressed in Escherichia coli AA200 cells (a null mutant of inherent TIM gene) [Banerjee 2011]
Purification in Plasmodium falciparum: wild-type and mutant enzyme Y74C [Gokhale 1999]; wild-type enzyme and mutant enzymes Y74C and Y74G [Singh 2001]; recombinant wild-type and mutant enzymes from TIM-deficient Escherichia coli strain AA200 by gel filtration and ion-exchange chromatography [Gayathri 2009]; ammonium sulfate precipitation, Q-Sepharose column chromatography, and Sephacryl-200 gel filtration [Samanta 2011a, Samanta 2011b, Banerjee 2011]
Application in Plasmodium falciparum: the glycolytic enzyme triosephosphate isomerase occupies a central position in the development of structural and mechanistic enzymology [Banerjee 2009]
Names used in Plasmodium falciparum: PfTIM [Parthasarathy 2002, Ravindra 2005]; TIM [Gayathri 2009, Espinoza-Fonseca 2010, Banerjee 2009, Thakur 2009, Wierenga 2010, Samanta 2011a, Samanta 2011b, Banerjee 2011, Pareek 2016]; Triosephosphate isomerase [Gayathri 2009, Espinoza-Fonseca 2010, Banerjee 2009, Thakur 2009, Wierenga 2010, Samanta 2011b, Banerjee 2011]; Triose phosphate isomerase [Samanta 2011a]; TpI [Pareek 2016]

References:
[Velanker 1997] Velanker, S.S.; Ray, S.S.; Gokhale, R.S.; Balaram, H.; Balaram, P.; Murthy, M.R. Triosephosphate isomerase from Plasmodium falciparum: the crystal structure provides insights into antimalarial drug design (1997), Structure, 5, 751-761.
[Parthasarathy 2002] Parthasarathy, S.; Balaram, H.; Balaram, P.; Murthy, M.R. Structures of Plasmodium falciparum triosephosphate isomerase complexed to substrate analogues: observation of the catalytic loop in the open conformation in the ligand-bound state (2002), Acta Crystallogr. Sect. D, 58, 1992-2000.
[Gokhale 1999] Gokhale, R.S.; Ray, S.S.; Balaram, H.; Balaram, P. Unfolding of Plasmodium falciparum triosephosphate isomerase in urea and guanidinium chloride: evidence for a novel disulfide exchange reaction in a covalently cross-linked mutant (1999), Biochemistry, 38, 423-431.
[Singh 2001] Singh, S.K.; Maithal, K.; Balaram, H.; Balaram, P. Synthetic peptides as inactivators of multimeric enzymes: inhibition of Plasmodium falciparum triosephosphate isomerase by interface peptides (2001), FEBS Lett., 501, 19-23.
[Ravindra 2005] Ravindra, G.; Balaram, P. Plasmodium falciparum triosephosphate isomerase: new insights into an old enzyme (2005), Pure Appl. Chem., 77, 281-289.
[Gayathri 2009] Gayathri, P.; Banerjee, M.; Vijayalakshmi, A.; Balaram, H.; Balaram, P.; Murthy, M.R. Biochemical and structural characterization of residue 96 mutants of Plasmodium falciparum triosephosphate isomerase: active-site loop conformation, hydration and identification of a dimer-interface ligand-binding site (2009), Acta Crystallogr. Sect. D, 65, 847-857.
[Espinoza-Fonseca 2010] Espinoza-Fonseca, L.M.; Wong-Ramirez, C.; Trujillo-Ferrara, J.G. Tyr74 is essential for the formation, stability and function of Plasmodium falciparum triosephosphate isomerase dimer (2010), Arch. Biochem. Biophys., 494, 46-57.
[Banerjee 2009] Banerjee, M.; Balaram, H.; Balaram, P. Structural effects of a dimer interface mutation on catalytic activity of triosephosphate isomerase. The role of conserved residues and complementary mutations (2009), FEBS J., 276, 4169-4183.
[Thakur 2009] Thakur, S.; Deepalakshmi, P.; Gayathri, P.; Banerjee, M.; Murthy, M.; Balaram, P. Detection of the protein dimers, multiple monomeric states and hydrated forms of plasmodium falciparum triosephosphate isomerase in the gas phase (2009), Protein Eng. Des. Sel., 22, 289-304.
[Wierenga 2010] Wierenga, R.K.; Kapetaniou, E.G.; Venkatesan, R. Triosephosphate isomerase: a highly evolved biocatalyst (2010), Cell. Mol. Life Sci., 67, 3961-3982.
[Samanta 2011a] Samanta, M.; Murthy, M.R.; Balaram, H.; Balaram, P. Revisiting the mechanism of the triosephosphate isomerase reaction: the role of the fully conserved glutamic acid 97 residue (2011), ChemBioChem, 12, 1886-1896.
[Samanta 2011b] Samanta, M.; Banerjee, M.; Murthy, M.R.; Balaram, H.; Balaram, P. Probing the role of the fully conserved Cys126 in triosephosphate isomerase by site-specific mutagenesis--distal effects on dimer stability (2011), FEBS J., 278, 1932-1943.
[Banerjee 2011] Banerjee, M.; Balaram, H.; Joshi, N.V.; Balaram, P. Engineered dimer interface mutants of triosephosphate isomerase: the role of inter-subunit interactions in enzyme function and stability (2011), Protein Eng. Des. Sel., 24, 463-472.
[Pareek 2016] Pareek, V.; Samanta, M.; Joshi, N.V.; Balaram, H.; Murthy, M.R.; Balaram, P. Connecting active-site loop conformations and catalysis in triosephosphate isomerase Insights from a rare variation at residue 96 in the plasmodial enzyme (2016), ChemBioChem, 17, 620-629 .
[Bandyopadhyay 2015] Bandyopadhyay, D.; Murthy, M.R.; Balaram, H.; Balaram, P. Probing the role of highly conserved residues in triosephosphate isomerase - analysis of site specific mutants at positions 64 and 75 in the Plasmodial enzyme (2015), FEBS J., 282, 3863-3882 .